FBXO22: innate immunity interactions
Curated in InnateDB. Organism: Homo sapiens.

FBXO22 interacts with CUL1 (physical association). affinity chromatography technology, PMID 21145461; anti tag coimmunoprecipitation, epithelial cell, embryonic kidney cell line, PMID 21145461; affinity chromatography technology, PMID 22268729